One subsystem of OptFlux repository model iVS941, a genome-scale metabolic model of Methanosarcina acetivorans C2A: 1 reaction and 1 gene.
The model file names no subsystems; reactions are grouped by the subsystem or pathway that their identifiers have in BiGG, VMH, KEGG or MetaCyc, so a group may be only a fragment of its pathway.

- ATP + UDP N acetylmuramoyl L alanine + D Glutamate <=> ADP + Phosphate + UDP N acetylmuramoyl L alanyl D glutamate in the cytosol. UDP N acetylmuramoyl L alanine D glutamate ligase ADP forming, encoded by cfbE.

Subsystem: D-Glutamine and D-glutamate metabolism